NarP regulon
Serratia proteamaculans 568, RegPrecise 3

Biological process: Nitrate and nitrite respiration
Effector: Nitrate; Nitrite
Regulator family: LuxR
Regulator locus tag: Spro_3490
Regulog: NarP - Enterobacteriales
Regulator type: Transcription factor
Regulation mode: activator (repressor)
Size: 46 genes in 12 operons
Method: comparative genomics reconstruction; positions are relative to the first gene's start codon

Regulated operons:
Operon narK
  Site: TACCTCTAACGAAGTA at -240 (score 4.6)
  narK (Spro_2898): Nitrate/nitrite antiporter
Operon narQ-narP
  Site: TCCCCCTAAAGGGGTA at -243 (score 4.8)
  narQ (Spro_3489): Nitrate/nitrite sensor kinase NarQ (EC 2.7.3.-)
  narP (Spro_3490): Nitrate/nitrite response regulator protein NarP, LuxR family
Operon narX-narL
  Site: TACTTCGTTAGAGGTA at -138 (score 4.7)
  narX (Spro_2899): Nitrate/nitrite sensor protein NarX (EC 2.7.3.-)
  narL (Spro_2900): Nitrate/nitrite response regulator protein NarL, LuxR family
Operon pdhR-aceE-aceF-lpd
  Site: TACCTCGTAAATGGTA at -198 (score 4.2)
  pdhR (Spro_4012): Pyruvate utilization transcriptional regulator PdhR, GntR family
  aceE (Spro_4011): Pyruvate dehydrogenase E1 component (EC 1.2.4.1)
  aceF (Spro_4010): Dihydrolipoamide acetyltransferase component of pyruvate dehydrogenase complex (EC 2.3.1.12)
  lpd (Spro_4009): Dihydrolipoamide dehydrogenase of pyruvate dehydrogenase complex (EC 1.8.1.4)
Operon atpI-atpB-atpE-atpF-atpH-atpA-atpG-atpD-atpC
  Site: TACCTCCTCAGGGGTA at -33 (score 4.6)
  atpI (Spro_0001): ATP synthase maturation
  atpB (Spro_0002): ATP synthase, F0 complex, A chain (EC 3.6.3.14)
  atpE (Spro_0003): ATP synthase, F0 complex, C chain (EC 3.6.3.14)
  atpF (Spro_0004): ATP synthase, F0 complex, B chain (EC 3.6.3.14)
  atpH (Spro_0005): ATP synthase, F1 complex, delta chain (EC 3.6.3.14)
  atpA (Spro_0006): ATP synthase, F1 complex, alpha chain (EC 3.6.3.14)
  atpG (Spro_0007): ATP synthase, F1 complex, gamma chain (EC 3.6.3.14)
  atpD (Spro_0008): ATP synthase, F1 complex, beta chain (EC 3.6.3.14)
  atpC (Spro_0009): ATP synthase, F1 complex, epsilon chain (EC 3.6.3.14)
Operon adhE
  Site: TACCCAAGAGTAGTTA at -252 (score 4)
  adhE (Spro_2704): Alcohol dehydrogenase (EC 1.1.1.1); Acetaldehyde dehydrogenase (EC 1.2.1.10)
Operon narG-narH-narJ-narI
  Site: TGATACTTTAGGGGTA at -193 (score 3.8)
  narG (Spro_2883): Respiratory nitrate reductase, alpha chain (EC 1.7.99.4)
  narH (Spro_2882): Respiratory nitrate reductase, beta chain (EC 1.7.99.4)
  narJ (Spro_2881): Respiratory nitrate reductase, delta chain (EC 1.7.99.4)
  narI (Spro_2880): Respiratory nitrate reductase, gamma chain (EC 1.7.99.4)
Operon ompW
  Site: TACCCGTAAGTAGGTA at -28 (score 4.5)
  ompW (Spro_2674): Outer membrane protein W precursor
Operon dmsA-dmsB-dmsC-dmsD
  Site: TACCCACTTCTGAGTA at -143 (score 4.3)
  dmsA (Spro_1687): Dimethyl sulfoxide reductase, chain A (EC 1.8.99.-)
  dmsB (Spro_1688): Dimethyl sulfoxide reductase, chain B (EC 1.8.99.-)
  dmsC (Spro_1689): Dimethyl sulfoxide reductase, chain C (EC 1.8.99.-)
  dmsD (Spro_1690): Dimethyl sulfoxide reductase chaperone protein dmsD
Operon nirB-nirD-nirC-cysG
  Sites: TACTCCCGAATGGGTA at -197 (score 4.5); TACCACATTAGAGGTA at -101 (score 4.5)
  nirB (Spro_4595): Nitrite reductase large subunit (EC 1.7.1.4)
  nirD (Spro_4596): Nitrite reductase small subunit (EC 1.7.1.4)
  nirC (Spro_4597): Nitrite transporter, FNT family
  cysG (Spro_4598): Siroheme synthase / Precorrin-2 oxidase (EC 1.3.1.76) / Sirohydrochlorin ferrochelatase (EC 4.99.1.4) / Uroporphyrinogen-III methyltransferase (EC 2.1.1.107)
Operon ccmA-ccmB-ccmC-ccmD-ccmE-ccmF-ccmG-ccmH-ccmH
  Site: TACCCCTATTGGAGTA at -49 (score 4.9)
  ccmA (Spro_3391): ABC transporter involved in cytochrome c biogenesis, ATPase component CcmA
  ccmB (Spro_3390): ABC transporter involved in cytochrome c biogenesis, CcmB subunit
  ccmC (Spro_3389): Cytochrome c-type biogenesis protein CcmC, putative heme lyase for CcmE
  ccmD (Spro_3388): Cytochrome c-type biogenesis protein CcmD, interacts with CcmCE
  ccmE (Spro_3387): Cytochrome c-type biogenesis protein CcmE, heme chaperone
  ccmF (Spro_3386): Cytochrome c heme lyase, subunit CcmF
  ccmG (Spro_3385): Cytochrome c-type biogenesis protein CcmG/DsbE, thiol:disulfide oxidoreductase
  ccmH (Spro_3384): Cytochrome c heme lyase, subunit CcmH
  ccmH (Spro_3383): Cytochrome c heme lyase, subunit CcmH
Operon napF-napD-napA-napB-napC
  Site: TACCCCTTTAGGGGGA at -322 (score 4.7)
  napF (Spro_3488): Periplasmic nitrate reductase, ferredoxin-type protein NapF
  napD (Spro_3487): Periplasmic nitrate reductase component NapD
  napA (Spro_3486): Periplasmic nitrate reductase precursor (EC 1.7.99.4)
  napB (Spro_3485): Nitrate reductase cytochrome c550-type subunit
  napC (Spro_3484): Cytochrome c-type protein NapC
